Organism: Thermoanaerobacterales
Source: RegPrecise 3
Regulator type: Transcription factor
Regulation mode: repressor
Genomes: Thermoanaerobacter ethanolicus X514 (9 genes); Thermoanaerobacter italicus Ab9 (9 genes); Carboxydothermus hydrogenoformans Z-2901 (10 genes); Moorella thermoacetica ATCC 39073 (8 genes); Thermoanaerobacter tengcongensis MB4 (9 genes); Caldicellulosiruptor saccharolyticus DSM 8903 (9 genes); Anaerocellum thermophilum DSM 6725 (9 genes)
Most common sites: TACTTTATCACGTTACAAAG, TATTTTAGTATATTAAAGTA, CACTTTAACAAAATAAAGTG, TACGTTAACATAGTAAAGTA, CACTTCATCATGATAAAGCA, CACTTCATTATGATAAAGTA

Regulated gene orthologs, most conserved first:
- hisZ (ATP phosphoribosyltransferase regulatory subunit (EC 2.4.2.17)): 7 of 7 genomes (Teth514_0999, Thit_1821, CHY_1083, Moth_2037, TTE2140, Csac_2027, Athe_1480)
- hisG (ATP phosphoribosyltransferase catalytic subunit (EC 2.4.2.17)): 7 of 7 genomes (Teth514_1000, Thit_1820, CHY_1084, Moth_2036, TTE2139, Csac_2026, Athe_1479)
- hisD (Histidinol dehydrogenase (EC 1.1.1.23)): 7 of 7 genomes (Teth514_1001, Thit_1819, CHY_1085, Moth_2035, TTE2138, Csac_2025, Athe_1478)
- hisB (Imidazoleglycerol-phosphate dehydratase (EC 4.2.1.19)): 7 of 7 genomes (Teth514_1003, Thit_1817, CHY_1087, Moth_2034, TTE2136, Csac_2023, Athe_1476)
- hisH (Imidazole glycerol phosphate synthase amidotransferase subunit (EC 2.4.2.-)): 7 of 7 genomes (Teth514_1004, Thit_1816, CHY_1088, Moth_2033, TTE2135, Csac_2022, Athe_1475)
- hisA (Phosphoribosylformimino-5-aminoimidazole carboxamide ribotide isomerase (EC 5.3.1.16)): 7 of 7 genomes (Teth514_1005, Thit_1815, CHY_1089, Moth_2032, TTE2134, Csac_2021, Athe_1474)
- hisF (Imidazole glycerol phosphate synthase cyclase subunit (EC 4.1.3.-)): 7 of 7 genomes (Teth514_1006, Thit_1814, CHY_1090, Moth_2031, TTE2133, Csac_2020, Athe_1473)
- hisIE (Phosphoribosyl-AMP cyclohydrolase (EC 3.5.4.19) / Phosphoribosyl-ATP pyrophosphatase (EC 3.6.1.31)): 7 of 7 genomes (Teth514_1007, Thit_1813, CHY_1091, Moth_2030, TTE2132, Csac_2019, Athe_1472)
- hisC (Histidinol-phosphate aminotransferase (EC 2.6.1.9)): 6 of 7 genomes (Teth514_1002, Thit_1818, CHY_1086, TTE2137, Csac_2024, Athe_1477)
- hisR (Predicted histidine repressor, TrpR family): 1 of 7 genomes (CHY_1082)

Regulog: HisR - Thermoanaerobacterales
Biological process: Histidine biosynthesis
Effector: Histidine
Regulator family: TrpR
